Reaction: 6-Methyl-7,9-dihydropurin-8-one (MNXM166641) + H2O2 (MNXM732620) = 6-methylpurine (MNXM38885) + O2 (MNXM735438) + H2O (WATER)
Mass and charge balanced.
Compounds:
- 6-Methyl-7,9-dihydropurin-8-one (MNXM166641; sabiorkM:27156), C6H6N4O, charge 0, SMILES CC1=C2N=C(O)NC2=NC=N1
- H2O2 (MNXM732620; chebi:16240), H2O2, charge 0, SMILES [H]OO[H]
- 6-methylpurine (MNXM38885; chebi:40274), C6H6N4, charge 0, SMILES CC1=C2N=CNC2=NC=N1
- O2 (MNXM735438; chebi:15379), O2, charge 0, SMILES O=O
- H2O (WATER; mnx:WATER), H2O, charge 0, SMILES [H]O[H]

The same reaction in each source database:
- SABIO-RK: H2O + O2 + 6-Methylpurine = H2O2 + 6-Methyl-7,9-dihydropurin-8-one

Names: xanthine oxidase
EC numbers: 1.17.3.2 (xanthine oxidase)
Source identifiers: SABIO-RK 11895
MetaNetX MNXR130892
